Canonical and non canonical NF-kB pathways and related drugs inhibition
NF-κB as potential target in the treatment of melanoma. Gabriele Madonna, et al. J Transl Med. 2012;10:53-53. PMC3338086, F1

Canonical and non canonical NF-kB pathways and related drugs inhibition. The canonical pathway induces activation of IkB-bound NF-κB species (such as relA/p50 or cRel/p50) through activation of an upstream multimeric IKK complex, formed by IKKα, IKKβ, and IKKγ or NEMO; this activation results in the phosphorylation (P) of IkBα, its ubiquitylation (Ub) and subsequent degradation by the 26S proteasome. Release of the NF-κB complex allows it to relocate to the nucleus. The non canonical pathway depends on activation of IKKα dimers only. Four drugs that are used to block NF-κB pathways with different mechanism are represented. Bortezomib is a proteasome inhibitor that blocks the degradation of IkBα; curcumin and BMS-345541 inhibit IKK complex formation (both heterodimeric that omodimeric forms); NBD peptide targets the NBD-NEMO interaction. The first three compounds block both canonical and non canonical signaling, whereas NBD peptide blocks the canonical pathway only.

Possible Homo sapiens genes, matched automatically to the figure's text: CD40, BCR, RHD, RELB, RELA
Possible Mus musculus genes, matched automatically to the figure's text: Cd40, Bcr, Rhd, Relb, Rela, Ank
